# flotillin
KEGG ortholog K07192
Symbol: FLOT, floT

Pathways:
  Insulin signaling pathway (map04910)

Functional classification:
  KEGG Orthology (KO) > Brite Hierarchies > Protein families: genetic information processing > Membrane trafficking
  KEGG Orthology (KO) > Brite Hierarchies > Protein families: genetic information processing > Chromosome and associated proteins
  KEGG Orthology (KO) > Brite Hierarchies > Protein families: signaling and cellular processes > Exosome
  Membrane trafficking > Endocytosis > Lipid raft mediated endocytosis > Flotillin-dependent endocytosis
  Chromosome and associated proteins > Eukaryotic type > Centrosome formation proteins > Other centrosome associated proteins
  Exosome > Exosomal proteins > Proteins found in most exosomes

Genes in model organisms:
  Homo sapiens (human): FLOT1, FLOT2
  Mus musculus (house mouse): Flot1, Flot2
  Drosophila melanogaster (fruit fly): Flo2, Flo1
  Arabidopsis thaliana (thale cress): FLOT1, AT5G25260, AT5G64870
  Escherichia coli K-12 MG1655: yqiK
  Bacillus subtilis subsp. subtilis 168: yuaG
  Rattus norvegicus (rat): Flot1, Flot2
  Danio rerio (zebrafish): flot1b, flot2a, flot2b, flot1a
  Oryza sativa japonica (Japanese rice): 107275600, 107275623, FLOT1

Cross-references:
  COG: COG2268

References:
  Oeffner F et al. Novel interaction partners of Bardet-Biedl syndrome proteins. Cell Motil Cytoskeleton 65:143-55 (2008) doi:10.1002/cm.20250
  Haney CH and Long SR. Plant flotillins are required for infection by nitrogen-fixing bacteria. Proc Natl Acad Sci U S A 107:478-83 (2010) doi:10.1073/pnas.0910081107
  Lopez D and Kolter R. Functional microdomains in bacterial membranes. Genes Dev 24:1893-902 (2010) doi:10.1101/gad.1945010
  Padilla-Vaca F et al. Flotillin homologue is involved in the swimming behavior of Escherichia coli. Arch Microbiol 201:999-1008 (2019) doi:10.1007/s00203-019-01670-8
